cyp1b1 (ZFIN:ZDB-GENE-030902-1)
GO-CAM causal activity model. Organism: Danio rerio.

Annotated activities:
- cyp1b1 acts causally upstream of or within eye development [mutant phenotype: PMID 28192799]